# Itgb3bp
Organism: Mus musculus
Protein name: Centromere protein R

Receptors in cell-cell communication lists:
Itgb3 (Integrin beta-3): listed by Cain 2020, LIANA mouse consensus, OmniPath ligrecextra, Skelly 2018; PMID 11864709, 7593198
Itgb5 (Integrin beta-5): listed by Cain 2020, LIANA mouse consensus, Skelly 2018
A0A338P795: listed by OmniPath ligrecextra; PMID 10579726, 16189514